Reaction: 3alpha,12alpha-dihydroxy-7-oxo-5beta-cholanate (MNXM1092863) + NADP(+) (MNXM5) = Unknown (MNXM1104963) + NADPH (MNXM738702)
Not balanced or not checked.
Compounds:
- 3alpha,12alpha-dihydroxy-7-oxo-5beta-cholanate (MNXM1092863; chebi:11893), C24H37O5, charge -1, SMILES C[C@H](CCC(=O)[O-])[C@H]1CC[C@H]2[C@@H]3C(=O)C[C@@H]4C[C@H](O)CC[C@]4(C)[C@H]3C[C@H](O)[C@]12C
- NADP(+) (MNXM5; chebi:58349), C21H25N7O17P3, charge -3, SMILES NC(=O)C1=CC=C[N+]([C@@H]2O[C@H](COP(=O)([O-])OP(=O)([O-])OC[C@H]3O[C@@H](N4C=NC5=C4N=CN=C5N)[C@H](OP(=O)([O-])[O-])[C@@H]3O)[C@@H](O)[C@H]2O)=C1
- Unknown (MNXM1104963; sabiorkM:7)
- NADPH (MNXM738702; chebi:57783), C21H26N7O17P3, charge -4, SMILES NC(=O)C1=CN([C@@H]2O[C@H](COP(=O)([O-])OP(=O)([O-])OC[C@H]3O[C@@H](N4C=NC5=C4N=CN=C5N)[C@H](OP(=O)([O-])[O-])[C@@H]3O)[C@@H](O)[C@H]2O)C=CC1

The same reaction in each source database:
- SABIO-RK: NADP+ + 3alpha,12alpha-Dihydroxy-7-oxo-5beta-cholanate = Unknown + H+ + NADPH

Names: 11beta-hydroxysteroid dehydrogenase
EC numbers: 1.1.1.146 (11beta-hydroxysteroid dehydrogenase)
Source identifiers: SABIO-RK 13528
MetaNetX MNXR132107
